L-ascorbate oxidase
KEGG ortholog K00423
EC: 1.10.3.3

Reactions catalysed
* Oxygen + 2 Ascorbate <=> 2 Dehydroascorbate + 2 H2O (R00068)

Pathways
* Ascorbate and aldarate metabolism (map00053)
* Metabolic pathways (map01100)

Functional classification
* Enzymes > 1. Oxidoreductases > 1.10  Acting on diphenols and related substances as donors > 1.10.3  With oxygen as acceptor > 1.10.3.3  L-ascorbate oxidase

Genes in model organisms
* Arabidopsis thaliana (thale cress): sks14, sks12, sks11, sks13, AT5G21100, AT5G21105
* Oryza sativa japonica (Japanese rice): 4327488, 4339141, 4341335, 4341337

Cross-references
* GO: 0008447

References
* Kato N and Esaka M. cDNA cloning and gene expression of ascorbate oxidase in tobacco. Plant Mol Biol 30:833-7 (1996) PMID:8624413
